MNXR207136: reaction in the MetaNetX namespace

Reaction: (2E)-Hexadecenoyl-ACP + NADPH = Palmitoyl-ACP (n-C16:0ACP) + NADP(+)
Not balanced or not checked.
Compounds:
- (2E)-Hexadecenoyl-ACP (MNXM1563654; vmhM:HC01606), C16H29OS*, charge 0, SMILES [*]SC(=O)/C=C/CCCCCCCCCCCCC
- NADPH (MNXM738702; chebi:57783), C21H26N7O17P3, charge -4, SMILES NC(=O)C1=CN([C@@H]2O[C@H](COP(=O)([O-])OP(=O)([O-])OC[C@H]3O[C@@H](N4C=NC5=C4N=CN=C5N)[C@H](OP(=O)([O-])[O-])[C@@H]3O)[C@@H](O)[C@H]2O)C=CC1
- Palmitoyl-ACP (n-C16:0ACP) (MNXM1564055; vmhM:palmACP), C16H31OS*, charge 0, SMILES [*]SC(=O)CCCCCCCCCCCCCCC
- NADP(+) (MNXM5; chebi:58349), C21H25N7O17P3, charge -3, SMILES NC(=O)C1=CC=C[N+]([C@@H]2O[C@H](COP(=O)([O-])OP(=O)([O-])OC[C@H]3O[C@@H](N4C=NC5=C4N=CN=C5N)[C@H](OP(=O)([O-])[O-])[C@@H]3O)[C@@H](O)[C@H]2O)=C1

The same reaction in each source database:
- VMH r0773: Nicotinamide adenine dinucleotide phosphate + Palmitoyl-ACP (n-C16:0ACP) => h + Nicotinamide adenine dinucleotide phosphate - reduced + (2E)-Hexadecenoyl-ACP
